MNXR105571: Amino Acid-Polyamine-Organocation (APC)

Reaction: L-proline (MNXM114) [side 1] + L-phenylalanine (MNXM741664) [side 2] = L-proline (MNXM114) [side 2] + L-phenylalanine (MNXM741664) [side 1]
Mass and charge balanced. Transport between compartments.
EC numbers: 2.A.3.8.1

The same reaction in each source database:
- BiGG r1621 (Amino Acid-Polyamine-Organocation (APC)): L-Phenylalanine [cytosol] + L-Proline [extracellular] = L-Proline [cytosol] + L-Phenylalanine [extracellular]
- VMH r1621: L-phenylalanine [extracellular] + L-proline [cytosol] => L-phenylalanine [cytosol] + L-proline [extracellular]
